# SARS-CoV 3a complex
Organism: Severe acute respiratory syndrome-related coronavirus
Complex Portal accession: CPX-6095
Also called: SARS-CoV ap3a complex; SARS-CoV ORF3a complex
Assembly: Homotetramer

Outward rectifier potassium channel complex of SARS-CoV coronavirus that is also sensitive to calcium. May modulate virus release. Up-regulates expression of fibrinogen subunits FGA (P02671), FGB (P02675) and FGG (P02679) in host lung epithelial cells. Downregulates the type 1 interferon receptor by inducing serine phosphorylation within the IFN alpha-receptor subunit 1 (IFNAR1, P17181) degradation motif and increasing IFNAR1 ubiquitination. Induces NLRP3 inflammasome (CPX-4141) activation.

Properties: The active, tetrameric channel is formed by two 3a dimers. C133 is crucial for tetramer formation.

Gene Ontology: transmembrane transport (GO:0055085); voltage-gated calcium channel activity (GO:0005245); voltage-gated potassium channel complex (GO:0008076); voltage-gated calcium channel complex (GO:0005891); plasma membrane (GO:0005886); outward rectifier potassium channel activity (GO:0015271)

Components:
3a (ORF3a protein, UniProt P59632), 4 copies

Disease: Severe acute respiratory syndrome (SARS) [EFO:0000694]: A viral respiratory infection caused by the SARS coronavirus. It is transmitted through close person-to-person contact. It is manifested with high fever, headache, dry cough and myalgias. It may progress to pneumonia and cause death.
Reactome: R-COV-9685967, R-COV-9686227, R-COV-9686337, R-COV-9692652, R-COV-9685937, R-COV-9685935, R-COV-9686674
Evidence: physical interaction evidence used in manual assertion (ECO:0000353); intact:EBI-15595078
References: PMID 16894145, PMID 32587976, PMID 30761102, PMID 16014971, PMID 20020050